# small nucleolar RNA SNORA61
KEGG ortholog K26345
Symbol: SNORA61, ACA61

[Genes in model organisms]
* Homo sapiens (human): SNORA61
* Mus musculus (house mouse): Gm22304, Gm22830, Gm23514
* Rattus norvegicus (rat): 120094468, 120099462, Snora61
